Organism: Saccharomyces cerevisiae S288C
Source: CYC2008 curated catalogue

Subunits:
1. BBP1
2. MPS2
3. NBP1

Method: Two-hybrid,Affinity Capture-Western,Co-localization
References: PMID 16436507

Complex: Mps2p/Bbp1p complex